Organism: Influenza A virus (A/Memphis/101/1972(H3N2))
EC: 3.2.1.18
Specific function: Catalyzes the removal of terminal sialic acid residues from viral and cellular glycoconjugates. Cleaves off the terminal sialic acids on the glycosylated HA during virus budding to facilitate virus release. Additionally helps virus spread through the circulation by further removing sialic acids from the cell surface. These cleavages prevent self-aggregation and ensure the efficient spread of the progeny virus from cell to cell. Otherwise, infection would be limited to one round of replication. Described as a receptor-destroying enzyme because it cleaves a terminal sialic acid from the cellular receptors. May facilitate viral invasion of the upper airways by cleaving the sialic acid moieties on the mucin of the airway epithelial cells. Likely to plays a role in the budding process through its association with lipid rafts during intracellular transport. May additionally display a raft-association independent effect on budding. Plays a role in the determination of host range restriction on replication and virulence. Sialidase activity in late endosome/lysosome traffic seems to enhance virus replication.
Domains: Neur (PF00064)

Gene Ontology
Biological process: viral budding from plasma membrane; carbohydrate metabolic process
Cellular component: virion membrane; host cell plasma membrane; integral to membrane
Molecular function: exo-alpha-(2->8)-sialidase activity; exo-alpha-(2->6)-sialidase activity; exo-alpha-(2->3)-sialidase activity; metal ion binding

References
PMID 16192481, PMID 15567494, PMID 15744059

Protein: Neuraminidase (gene NA, UniProt Q2ICQ7, HMDBP14306)